1-16:0-2-trans-16:1-phosphatidylglycerol (cpd25118) in ModelSEED biochemistry

formula C38H72O10P, charge -1, mass 720.0; SMILES CCCCCCCCCCCC/C=C/CC(=O)O[C@H](COC(=O)CCCCCCCCCCCCCCC)COP(=O)([O-])OC[C@@H](O)CO; InChIKey NRPCMFUUFGFRNM-CAKVLIAESA-M

Synonyms: 1-hexadecanoyl-2-(3E-hexadecenoyl)-sn-glycero-3-phospho-(1'-sn-glycerol); 16:0-t16:1-PG

MetaCyc CPD-8261

Formed in:
- H2O [inside] + ATP [inside] + 1-16:0-2-trans-16:1-phosphatidylglycerol [inside] => ADP [inside] + Phosphate [inside] + H+ [inside] + 1-16:0-2-trans-16:1-phosphatidylglycerol [outside] (rxn18225, EC 3.6.3.1)